TPS-CIN, 1,8-cineole synthase (Arabidopsis thaliana)
====================================================

Lipid-related gene in the LIPID MAPS Proteome Database (LMP009636). Gene ID 822177. UniProt P0DI77.

Synonyms: 8-cineole; ATTPS-CIN; terpene synthase-like sequence-1; TPS-CIN
Alternate names: 1,8-cineole synthase
EC Number: 4.2.3.108
Summary: Encodes the monoterpene 1,8-cineole synthase, atTPS-Cin. This polypeptide was also shown to synthesize other monoterpenes albeit in minor quantities. The same polypeptide is encoded at two different loci, the result of gene duplication: at3g25820 and at3g25830.
Biophysicochemical Properties: Kinetic parameters: KM=0.2 uM for geranyl diphosphate {ECO:0000269 PubMed:15299125}; Vmax=10.9 pmol/sec/mg enzyme toward geranyl diphosphate {ECO:0000269 PubMed:15299125}; pH dependence: Optimum pH is 8.0. {ECO:0000269 PubMed:15299125};
Catalytic Activity: Geranyl diphosphate + H(2)O = 1,8-cineole + diphosphate. {ECO:0000269 PubMed:15299125}.
Cofactor: Name=Mg(2+); Xref=ChEBI:CHEBI:18420; Evidence={ECO:0000250}; Name=Mn(2+); Xref=ChEBI:CHEBI:29035; Evidence={ECO:0000250}; Note=Binds 3 Mg(2+) or Mn(2+) ions per subunit. {ECO:0000250};
Function: Involved in monoterpene (C10) biosynthesis. The major product is 1,8-cineole (52%) followed by minor amounts of sabinene (14.5%), myrcene (13.3%), (-)-(1S)-beta-pinene (7.8%), (-)-(4S)- limonene (4.0%), (E)-beta-ocimene (2.7%), alpha-terpineol (2.4%), (-)-(1S)-alpha-pinene (1.9%), terpinolene (0.8%), and (+)-alpha- thujene (0.6%). {ECO:0000269 PubMed:15299125}.
Induction: Not induces in aerial parts by treatments with jasmonic acid, 6-ethyl indanoyl-L-Ile, fungal peptaibol elicitor alamethicin or herbivory. {ECO:0000269 PubMed:15299125}.
Pathway: Secondary metabolite biosynthesis; terpenoid biosynthesis.
Similarity: Belongs to the terpene synthase family. Tpsb subfamily. {ECO:0000305}.
Subcellular Location: Plastid, chloroplast {ECO:0000305}.
Tissue Specificity: Predominantly expressed in roots and at much lower levels in siliques. Not found in leaves, flowers or stems. Also detected in flowers in cv. Landsberg erecta. Not expressed in root apical meristem and elongation zone. Found in the vascular system of young roots and additionally in the cortex and epidermal cell layer of older roots. {ECO:0000269 PubMed:12566586, ECO:0000269 PubMed:15299125}.
KEGG pathways: Biosynthesis of secondary metabolites; Metabolic pathways; Monoterpenoid biosynthesis
GO function: magnesium ion binding (IEA); terpene synthase activity (IEA)
GO process: athwayPterpenoid biosynthetic process (IEA)
GO component: chloroplast (IEA)
Domains: Isoprenoid synthase domain; Terpene synthase, metal-binding domain; Terpene synthase, N-terminal domain; Terpenoid cyclases/protein prenyltransferase alpha-alpha toroid